A compound

Properties
* Formula: C19H26O3
* Exact mass: 302.1882
* Mol weight: 302.41

Classification
* Lipids > PR  Prenol lipids > PR01 Isoprenoids > PR0102 C10 isoprenoids (monoterpenes) > PR010206 Cyclopropane and cyclobutane monoterpenoids
* Pesticides > Pesticides > Insecticides > Pyrethroid insecticides
* Animal drugs in Japan > 95  Agents for external use > 954  Anti-dermoinfectives > 9549  Other anti-dermoinfectives
* Animal drugs in Japan > 95  Agents for external use > 956  Bath and disinfectants preparations > 9562  Disinfectants preparations
* Animal drugs in Japan > 99  Agents for not mainly purpose of therapeutic > 993  Insecticides and insect-repellents > 9931  Pyrethrum and preparations (including synthetic)

This compound is Bioallethrin.
KEGG compound C14337
Also called: Allethrin; Pynamin

Comment
* Same as: D07530

Cross-references
* CAS: 584-79-2
* PubChem: 17395337
* ChEBI: 34572
* NIKKAJI: J445F
